(5-L-glutamyl)-peptide:Se-methylselenocysteine 5-glutamyltransferase
KEGG reaction R04935

[Equation]
(5-L-Glutamyl)-peptide + Se-Methyl-L-selenocysteine <=> Peptide + gamma-Glutamyl-Se-methylselenocysteine

[Compounds]
- Peptide (C00012, C2H4NO2R(C2H2NOR)n)
- (5-L-Glutamyl)-peptide (C03193, C7H11N2O5R(C2H2NOR)n)
- Se-Methyl-L-selenocysteine (C05689, C4H9NO2Se)
- gamma-Glutamyl-Se-methylselenocysteine (C05695, C9H16N2O5Se)

[Substrate-product pairs]
- Peptide / (5-L-Glutamyl)-peptide (RC00064)
- Se-Methyl-L-selenocysteine / gamma-Glutamyl-Se-methylselenocysteine (RC00064)

[Enzymes]
- gamma-glutamyltransferase (EC 2.3.2.2)

[Orthologs]
- gamma-glutamyltranspeptidase / glutathione hydrolase (ggt, K00681): human GGT6, GGT1, GGT7, GGT5; budding yeast ECM38; E. coli ggt
